MNXR200816: reaction in the MetaNetX namespace

Reaction: holo-[ACP] (MNXM1091285) + 6,8-dihydroxy-3-(2-oxopropyl)-isocoumarin (MNXM1119272) + H2O (WATER) = 3,5,7,9,11-pentaoxododecanoyl-[ACP] (MNXM1563212)
Not balanced or not checked.
Compounds:
- holo-[ACP] (MNXM1091285; rheaG:9685)
- 6,8-dihydroxy-3-(2-oxopropyl)-isocoumarin (MNXM1119272; chebi:155858), C12H10O5, charge 0, SMILES CC(=O)CC1=CC2=C(C(=O)O1)C(O)=CC(O)=C2
- H2O (WATER; mnx:WATER), H2O, charge 0, SMILES [H]O[H]
- 3,5,7,9,11-pentaoxododecanoyl-[ACP] (MNXM1563212; rheaG:16607)

The same reaction in each source database:
- Rhea 64496: 3,5,7,9,11-pentaoxododecanoyl-[ACP] = 6,8-dihydroxy-3-(2-oxopropyl)-isocoumarin + holo-[ACP] + H2O
